7-methyl-octanoyl-ACP (cpd11528) in ModelSEED biochemistry

formula C20H37N2O8PRS, charge -1, mass 497.0

Formed in:
- NADPH + H+ + 7-methyl-trans-oct-2-enoyl-ACP <=> NADP + 7-methyl-octanoyl-ACP (rxn05391, EC 1.3.1.0)
- NADH + H+ + 7-methyl-trans-oct-2-enoyl-ACP <=> NAD + 7-methyl-octanoyl-ACP (rxn05440, EC 1.3.1.0)
Consumed in:
- Malonyl-acyl-carrierprotein- + 7-methyl-octanoyl-ACP <=> CO2 + ACP + 9-methyl-3-oxo-decanoyl-ACP (rxn05392, EC 2.3.1.0)